EGFR pathway and downstream signaling pathways, including KRAS
Alternate Dosing of Cetuximab for Patients With Metastatic Colorectal Cancer. Joleen M. Hubbard, et al. Gastrointest Cancer Res. 2013 Mar-Apr;6(2):47-55. PMC3674463, F1

Overview of the EGFR pathway and downstream signaling pathways, including KRAS. Adapted with permission from Di Fiore F, et al: Molecular determinants of anti-EGFR sensitivity and resistance in metastatic colorectal cancer Br J Cancer 103:1765–1772, 2010.

Possible Homo sapiens genes, matched automatically to the figure's text: EGFR, KRAS, PTEN, BRAF
